MNXR207302: reaction in the MetaNetX namespace

Reaction: prostaglandin-c2 [side 1] = prostaglandin-c2 [side 2]
Mass and charge balanced. Transport between compartments.
Compounds:
- prostaglandin-c2 (MNXM1560467; vmhM:HC02207), C20H29O4, charge -1, SMILES CCCCC[C@H](O)/C=C/C1=CCC(=O)[C@@H]1C/C=C/CCCC(=O)[O-]

The same reaction in each source database:
- VMH r2359: prostaglandin-c2 [extracellular] => prostaglandin-c2 [cytosol]
